Reaction: (22S)-22-hydroxycampest-4-en-3-one (MNXM1371528) + NADP(+) (MNXM5) = campest-4-en-3-one (MNXM735332) + O2 (MNXM735438) + NADPH (MNXM738702)
Not balanced or not checked.

The same reaction in each source database:
- ModelSEED: NADPH + O2 + Campest-4-en-3-one = NADP + 22alpha-Hydroxy-campest-4-en-3-one

Names: RXN-4231; reac_748

Source identifiers: ModelSEED rxn30825
MetaNetX MNXR179444
